Ascorbic Acid
Cavia, Comparative Toxicogenomics Database, MeSH D001205

Interactions in context:
- [Ascorbic Acid co-treated with Ethanol] results in decreased activity of CASP3 protein (PMID 22149461)
- [Ascorbic Acid co-treated with Ethanol] results in decreased expression of COL1A1 mRNA (PMID 22149461)
- [Ascorbic Acid deficiency co-treated with Buthionine Sulfoximine] results in decreased expression of CYB5A mRNA (PMID 20221587)
- [Ascorbic Acid deficiency co-treated with Buthionine Sulfoximine] results in decreased expression of CYB5A protein (PMID 20221587)
- [Ascorbic Acid co-treated with Ethanol] results in decreased expression of CYP2E1 mRNA (PMID 22149461)
- [Ascorbic Acid co-treated with ammonium metavanadate] affects the activity of HMGCR protein (PMID 1669016)
- [Ascorbic Acid co-treated with Ethanol] results in decreased expression of TGFB1 mRNA (PMID 22149461)
- [Ascorbic Acid co-treated with Ethanol] results in decreased expression of TNF mRNA (PMID 22149461)
